ModelSEED model template for human. Each reaction is followed by the functional roles that bring it into a model.

H2O + 3-phosphoadenylylsulfate <=> Phosphate + APS (rxn00360; conditional)
ADP + Sulfate + H+ <=> Phosphate + APS (rxn00380; conditional)
H2O + Homocysteine <=> NH3 + H+ + 2-Oxobutyrate + H2S (rxn00949; conditional)
H+ + 2 Cytochrome c3+ + H2S => S + 2 Cytochrome c2+ (rxn16341; gapfilling)
H2O + O2 + S <=> H+ + Sulfite (rxn00565; conditional)
  requires: sulfur dioxygenase (EC 1.13.11.18)
H2O + Sulfite + 2 Cytochrome c3+ <=> Sulfate + H+ + 2 Cytochrome c2+ (rxn00378; conditional)
H2O + Trithionate <=> Sulfate + H+ + H2S2O3 (rxn01415; conditional)
  requires: trithionate hydrolase (EC 3.12.1.1)
HCN + H2S2O3 <=> H+ + Sulfite + Thiocyanate (rxn01416; conditional)
  requires: Thiosulfate sulfurtransferase GlpE (EC 2.8.1.1)
H2O + O2 + Sulfite <=> H2O2 + Sulfate + H+ (rxn00383; conditional)
3-phosphoadenylylsulfate + trdrd => Adenosine 3-5-bisphosphate + H+ + Sulfite + trdox (rxn05239; conditional)
  requires: Adenylyl-sulfate reductase [thioredoxin] (EC 1.8.4.10) AND Phosphoadenylyl-sulfate reductase [thioredoxin] (EC 1.8.4.8)
3 H2O + 3 NADP + H2S <=> 3 NADPH + 3 H+ + Sulfite (rxn00623; conditional)
  requires: Sulfite reductase [NADPH] flavoprotein alpha-component (EC 1.8.1.2) AND Sulfite reductase [NADPH] hemoprotein beta-component (EC 1.8.1.2)
MTTL + CoM <=> H+ + H2S + Methyl CoM (rxn16843; gapfilling)
O2 + FMNH2 + Alkanesulfonate <=> H2O + FMN + Sulfite + RCHO (rxn07204; conditional)
AMP + H+ + Sulfite + Oxidized glutathione <=> 2 GSH + APS (rxn03983; conditional)
H2O + APS <=> AMP + Sulfate + 2 H+ (rxn00381; conditional)
O2 + FMNH2 + methanesulfonate => H2O + FMN + Formaldehyde + Sulfite (rxn08468; conditional)
  requires: Alkanesulfonate monooxygenase (EC 1.14.14.5)
3 NADH + 3 H+ + Sulfite => 3 H2O + 3 NAD + H2S (rxn30524; gapfilling)
NADH + O2 + H+ + methanesulfonate => H2O + NAD + Formaldehyde + Sulfite (rxn16355; gapfilling)
H+ + 5-Methyltetrahydrofolate + 3-Methylthiopropionate <=> Tetrahydrofolate + DMSP (rxn25795; gapfilling)
DMSP <=> H+ + Acrylate + Methyl sulfide (rxn01876; conditional)
  requires: dimethylpropiothetin dethiomethylase (EC 4.4.1.3)
H2O + Methyl sulfide + 2 Ferricytochrome c2 <=> 2 H+ + DMSO + 2 Ferrocytochrome c2 (rxn16342; gapfilling)
H2O + NAD + DMSO <=> NADH + H+ + Dimethyl sulfone (rxn16340; gapfilling)
H2O + O2 + MTTL <=> H2O2 + Formaldehyde + H+ + H2S (rxn01350; conditional)
2 H2S2O3 + Decylubiquinone <=> Tetrathionate + Decylubiquinol (rxn04961; conditional)
4 H2O + O2 + 4 S <=> 4 H+ + 2 Sulfite + 2 H2S (rxn05093; conditional)
  requires: sulfur oxygenase/reductase (EC 1.13.11.55)
H2S2O3 + DTE <=> H+ + Sulfite + H2S + Oxidized dithioerythritol (rxn11645; conditional)
  requires: thiosulfate---dithiol sulfurtransferase (EC 2.8.1.5)
APS + FADH2 => FAD + AMP + H+ + Sulfite (rxn11934; conditional)
  requires: (Adenylylsulfate reductase alpha-subunit (EC 1.8.99.2) AND Adenylylsulfate reductase beta-subunit (EC 1.8.99.2)) OR adenylyl-sulfate reductase (EC 1.8.99.2)
H2O + Methyl sulfide + mql7 <=> DMSO + Menaquinol (rxn16343; gapfilling)
NADH + O2 + H+ + Methyl sulfide => H2O + NAD + Formaldehyde + MTTL (rxn16628; gapfilling)

Name of this pathway: Sulfur metabolism